GR 46611
organism not stated, Comparative Toxicogenomics Database, MeSH C119994

GR 46611 binds to protein:
- HTR1A (PMID 15152026)
